Complex: CRL3 E3 ubiquitin ligase complex, KLHL42 variant
Organism: Homo sapiens
Complex Portal accession: CPX-8263
Also called: BCR E3 ubiquitin ligase complex, KLHL41 variant; CRL3-KLHL41 complex
Assembly: Heterohexamer

E3 ubiquitin ligase which catalyzes the transfer of ubiquitin from an E2 enzyme to a substrate bound to a substrate receptor by promoting the formation of an isopeptide bond between the Ub carboxy-terminus and specific lysine side chains on the substrate. CRL3-KLHL42 target proteins include the PPP2R5E serine/threonine-protein phosphatase 2A 56 kDa regulatory subunit epsilon (Q16537) thus mediating TGFB signaling.

Properties: The cullin protein (CUL3) acts as an assembly factor that provides a scaffold for assembly of a RING box-domain protein (RBX1) and a BTB (Bric-a-brac, Tramtrack, and Broad) domain-containing proteins as substrate receptor. The BTB adaptor domain dimerizes and recruits two CUL3 subunits into the CRL3 complex via an 8 amino acid N-terminal extension sequence of CUL3 which enables binding to the 3-box, a two-helix extension of the BTB domain, in a hydrophobic groove centrally located between the BTB and BACK domains of the adaptor. The BTB-containing proteins typically host a second protein-protein interaction domain, so that a single subunit functions as both adaptor and substrate-recognition module.

Gene Ontology: Cul3-RING ubiquitin ligase complex (GO:0031463); proteasome-mediated ubiquitin-dependent protein catabolic process (GO:0043161); ubiquitin protein ligase activity (GO:0061630); ubiquitin binding (GO:0043130)

Components:
1. RBX1 (E3 ubiquitin-protein ligase RBX1, UniProt P62877), 2 copies
2. CUL3 (Cullin-3, UniProt Q13618), 2 copies
3. KLHL42 (Kelch-like protein 42, UniProt Q9P2K6), 2 copies

Disease: An autosomal recessive form of nemaline myopathy. Nemaline myopathies are muscular disorders characterized by muscle weakness of varying severity and onset, and abnormal thread-like or rod-shaped structures in muscle fibers on histologic examination. NEM9 phenotype is highly variable, ranging from death in infancy due to lack of antigravity movements, to slowly progressive distal muscle weakness with preserved ambulation later in childhood [MONDO:0014326].
EC: 2.3.2.32
Reactome: R-HSA-976101
Evidence: biological system reconstruction evidence based on inference from background scientific knowledge used in manual assertion (ECO:0005547)
References: PMID 32071084, PMID 24959344, PMID 29249570, PMID 25940086